deethylsimazine degradation

Organisms with evidence: Gordonia rubripertincta
Source: MetaCyc

Steps:
1. deethylsimazine + H2O => H+ + N-ethylammeline + chloride (R465-RXN)
   enzyme: deethylsimazine hydrolase [Gordonia rubripertincta], encoded by trzA (Q52725); inhibited by atrazine (competitive), simazine (competitive)
2. H+ + N-ethylammeline + H2O => N-ethylammelide + ammonium (R464-RXN)
   no enzyme is linked to this step in the database

Genes (1): trzA

Identifier: PWY-5726
Pathway class: s-Triazine Degredation
Expected taxonomic range: Pseudomonadota; Actinobacteria
